Relations of Homo sapiens PLVAP in Comparative Toxicogenomics Database, through Pathway Commons
This database curates links between chemicals and genes. Its gene-to-gene pairs are inferred by rule, often only because both genes are linked to the same chemical, so the cited papers may not show a direct effect.

PLVAP is affected by CGP 52608 [PMID 28238834]; Licochalcone B [PMID 33647349]; S-(1,2-dichlorovinyl)-L-cysteine [PMID 35811015]; Selenium [PMID 19244175]; aristolochic acid A [PMID 33212167]; benzo[a]pyrene [PMID 27901495]; benzo[e]pyrene [PMID 30157460]; bisphenol A [PMID 31601247]; fulvestrant [PMID 31601247]; lipopolysaccharide [PMID 35811015]; malathion [PMID 37047231]; methapyrilene [PMID 30157460]; paracetamol [PMID 21420995, 29067470]; valproic acid [PMID 29154799].
PLVAP is in a complex with RORA.